MNXR194509: 3-oxo-Delta(1)-steroid hydratase/dehydrogenase

Reaction: AH2 (MNXM1105763) + a steroid 1,3-dione (MNXM1133396) = A (MNXM35) + a 3-oxo-Delta(1)-steroid (MNXM728767) + H2O (WATER)
Not balanced or not checked.
Compounds:
- AH2 (MNXM1105763; chebi:17499), H4*, charge 0, SMILES [H][*]([H])([H])[H]
- a steroid 1,3-dione (MNXM1133396; chebi:157751), C19H27O2*, charge 0, SMILES [*]C1CCC2C3CCC4CC(=O)CC(=O)C4(C)C3CCC12C
- A (MNXM35; chebi:13193), H4*, charge 0, SMILES [H][*]([H])([H])[H]
- a 3-oxo-Delta(1)-steroid (MNXM728767; chebi:20156), C19H27O*, charge 0, SMILES [*]C1CCC2C3CCC4CC(=O)C=CC4(C)C3CCC12C
- H2O (WATER; mnx:WATER), H2O, charge 0, SMILES [H]O[H]
EC numbers: 1.17.99.11 (3-oxo-Delta(1)-steroid hydratase/dehydrogenase)

The same reaction in each source database:
- Rhea 65848: a 3-oxo-Delta(1)-steroid + A + H2O = a steroid 1,3-dione + AH2
